Toll Like Receptor 5 (TLR5) Cascade
Signed pathway graph from Reactome. Organism: Homo sapiens.
Genes (1): TLR5

TLR5 homodimer bound to bacterial flagellin is a complex of UniProt:P04949 fliC, TLR5